ifn alpha signaling pathway
Signed pathway graph from BioCarta. Organism: Homo sapiens.
Genes (9): IFNA1, IFNAR1, IFNAR2, IFNB1, JAK1, ST13, STAT1, STAT2, TYK2

IFN-alpha/IFNAR1/IFNAR2/JAK1/TYK2 is a complex of IFNAR2/TYK2, IFNAR1/JAK1, IFNA1
IFN-alpha/IFNAR1/IFNAR2/JAK1/TYK2 activates or gives rise to (+) STAT2; STAT1
IFN-beta/IFNAR1/IFNAR2/JAK1/TYK2 is a complex of IFNAR2/TYK2, IFNAR1/JAK1, IFNB1
IFN-beta/IFNAR1/IFNAR2/JAK1/TYK2 activates or gives rise to (+) STAT2; STAT1
STAT1/STAT1 (GAF) is a complex of STAT1
STAT1/STAT1 (GAF) activates or gives rise to (+) STAT1/STAT1 (GAF)
STAT1/STAT2 (ISGF3-alpha) is a complex of STAT1, STAT2
STAT1/STAT2 (ISGF3-alpha) activates or gives rise to (+) STAT1/STAT2 (ISGF3-alpha)
ST13 activates or gives rise to (+) ST13
STAT1/STAT2/p48 is a complex of ST13, STAT1/STAT2 (ISGF3-alpha)